Pathway figure: Canine Idiopathic Epilepsy as a Natural Animal Model for Human Epilepsy: A Scoping Review Highlighting Metabolic Perspectives Beyond the Brain
Paper: Canine Idiopathic Epilepsy as a Natural Animal Model for Human Epilepsy: A Scoping Review Highlighting Metabolic Perspectives Beyond the Brain. Giulia Cabri, et al. Nutrients. 2026 Jun;18(11). PMC13258797, F2
Text mining of the figure suggests these Homo sapiens genes: TNF, KMO, VIT, KYNU

Caption: Schematic overview of the primary host and gastrointestinal microbial tryptophan metabolism, with a focus on the kynurenine pathway, and its interactions with inflammation, (oxidative) stress, gastrointestinal microbiota, vitamins and minerals, based on the previous literature [77,78,79]. TrpD: Tryptophan decarboxylase; TnaA: Tryptophanase; IDO: Indoleamine 2,3-dioxygenase; TNF: Tumour Necrosis Factor; IL: Interleukin; KMO: Kynurenine 3-monooxygenase; OH: hydroxy; Vit: vitamin; KAT: Kynurenine aminotransferase; Kynu: Kynurenine hydrolase; 3-OH AA: 3-hydroxy anthranilic acid. Created in BioRender.com
